# indoramin
Type: synthetic organic, approved drug

Targets:
1. α1A-adrenoceptor [ADRA1A] (antagonist; pKi 8.4; human; PMID 9249248, 10334511, 32608144)
2. α1B-adrenoceptor [ADRA1B] (antagonist; pKi 6.8-7.4; human; PMID 9249248, 32608144)
3. α1D-adrenoceptor [ADRA1D] (antagonist; pKi 6.3-6.7; human; PMID 9249248, 32608144)